RHEA:12228: asparagine synthase (glutamine-hydrolyzing)

Enzyme classification: EC 6.3.5.4, asparagine synthase (glutamine-hydrolyzing)
Equation: L-aspartate + L-glutamine + ATP + H2O = L-asparagine + L-glutamate + AMP + diphosphate + H(+)
Left side:
- L-aspartate [L-aspartate(1−)]: CHEBI:29991; formula C4H6NO4, charge -1; SMILES [NH3+][C@@H](CC(=O)[O-])C(=O)[O-]
- L-glutamine [L-glutamine zwitterion]: CHEBI:58359; formula C5H10N2O3, charge 0; SMILES NC(=O)CC[C@H]([NH3+])C(=O)[O-]
- ATP [ATP(4−)]: CHEBI:30616; formula C10H12N5O13P3, charge -4; SMILES Nc1ncnc2c1ncn2[C@@H]1O[C@H](COP(=O)([O-])OP(=O)([O-])OP(=O)([O-])[O-])[C@@H](O)[C@H]1O
- H2O [water]: CHEBI:15377; formula H2O, charge 0; SMILES O
Right side:
- L-asparagine [L-asparagine zwitterion]: CHEBI:58048; formula C4H8N2O3, charge 0; SMILES NC(=O)C[C@H]([NH3+])C(=O)[O-]
- L-glutamate [L-glutamate(1−)]: CHEBI:29985; formula C5H8NO4, charge -1; SMILES [NH3+][C@@H](CCC(=O)[O-])C(=O)[O-]
- AMP [adenosine 5'-monophosphate(2−)]: CHEBI:456215; formula C10H12N5O7P, charge -2; SMILES Nc1ncnc2c1ncn2[C@@H]1O[C@H](COP(=O)([O-])[O-])[C@@H](O)[C@H]1O
- diphosphate [diphosphate(3−)]: CHEBI:33019; formula HO7P2, charge -3; SMILES O=P([O-])([O-])OP(=O)([O-])O
- H(+) [hydron]: CHEBI:15378; formula H, charge 1; SMILES [H+]
Reaction SMILES (left to right): [NH3+][C@@H](CC(=O)[O-])C(=O)[O-].NC(=O)CC[C@H]([NH3+])C(=O)[O-].NC1=NC=NC2=C1N=CN2[C@@H]1O[C@H](COP(=O)([O-])OP(=O)([O-])OP(=O)([O-])[O-])[C@@H](O)[C@H]1O.[H]O[H]>>NC(=O)C[C@H]([NH3+])C(=O)[O-].[NH3+][C@@H](CCC(=O)[O-])C(=O)[O-].NC1=NC=NC2=C1N=CN2[C@@H]1O[C@H](COP(=O)([O-])[O-])[C@@H](O)[C@H]1O.O=P([O-])([O-])OP(=O)([O-])O.[H+]
Status: approved, chemically balanced.
Gene Ontology function: GO:0004066 asparagine synthase (glutamine-hydrolyzing) activity
Cross-references: EcoCyc ASNSYNB-RXN; MetaCyc ASNSYNB-RXN; M-CSA M0302; Reactome R-HSA-70599.6; KEGG R00578
Comment: Multi-step reaction: RHEA:15889 and RHEA:11372

Enzymes curated in Swiss-Prot (36 proteins, 27 organisms):
- Escherichia coli (strain K12): asnB, Asparagine synthetase B [glutamine-hydrolyzing] (P22106; experimental; PMID:20853825, PMID:7907328)
- Homo sapiens (Human): ASNS, Asparagine synthetase [glutamine-hydrolyzing] (P08243; physiological direction left-to-right; experimental; PMID:2564390, PMID:2573597, PMID:31552298, PMID:39627226)
- Acanthamoeba polyphaga mimivirus (APMV): MIMI_R475, Probable asparagine synthetase [glutamine-hydrolyzing] (Q5UQE1)
- Arabidopsis thaliana (Mouse-ear cress): ASN1, Asparagine synthetase [glutamine-hydrolyzing] 1 (P49078); ASN3, Asparagine synthetase [glutamine-hydrolyzing] 3 (Q9LFU1); ASN2, Asparagine synthetase [glutamine-hydrolyzing] 2 (Q9LV77)
- Asparagus officinalis (Garden asparagus): Asparagine synthetase [glutamine-hydrolyzing] (P31752)
- Bacillus subtilis (strain 168): asnO, Asparagine synthetase [glutamine-hydrolyzing] 3 (O05272); asnH, Asparagine synthetase [glutamine-hydrolyzing] 2 (P42113); asnB, Asparagine synthetase [glutamine-hydrolyzing] 1 (P54420)
- Bos taurus (Bovine): ASNS, Asparagine synthetase [glutamine-hydrolyzing] (Q1LZA3; physiological direction left-to-right; by similarity)
- Brassica oleracea (Wild cabbage): Asparagine synthetase [glutamine-hydrolyzing] (P49091)
- Cricetulus griseus (Chinese hamster) (Cricetulus barabensis griseus): ASNS, Asparagine synthetase [glutamine-hydrolyzing] (P19891; physiological direction left-to-right; by similarity)
- Dictyostelium discoideum (Social amoeba): asns, Probable asparagine synthetase [glutamine-hydrolyzing] (Q54MB4)
- Gallus gallus (Chicken): ASNS, Asparagine synthetase [glutamine-hydrolyzing] (Q5ZJU3; physiological direction left-to-right; by similarity)
- Lotus japonicus (Lotus corniculatus var. japonicus): AS1, Asparagine synthetase [glutamine-hydrolyzing] 1 (P49092); AS2, Asparagine synthetase [glutamine-hydrolyzing] 2 (P49093)
- Mesocricetus auratus (Golden hamster): ASNS, Asparagine synthetase [glutamine-hydrolyzing] (P17714; physiological direction left-to-right; by similarity)
- Methanocaldococcus jannaschii (strain ATCC 43067 / DSM 2661 / JAL-1 / JCM 10045 / NBRC 100440) (Methanococcus jannaschii): MJ1056, Putative asparagine synthetase [glutamine-hydrolyzing] 2 (Q58456); MJ1116, Putative asparagine synthetase [glutamine-hydrolyzing] 1 (Q58516)
- Mus musculus (Mouse): Asns, Asparagine synthetase [glutamine-hydrolyzing] (Q61024; physiological direction left-to-right; by similarity)
- Mycobacterium bovis (strain ATCC BAA-935 / AF2122/97): asnB, Putative asparagine synthetase [glutamine-hydrolyzing] (P64248)
- Mycobacterium tuberculosis (strain ATCC 25618 / H37Rv): asnB, Putative asparagine synthetase [glutamine-hydrolyzing] (P9WN33)
- Mycobacterium tuberculosis (strain CDC 1551 / Oshkosh): asnB, Putative asparagine synthetase [glutamine-hydrolyzing] (P9WN32)
- Oryza sativa subsp. japonica (Rice): Os03g0291500, Asparagine synthetase [glutamine-hydrolyzing] 1 (Q10MX3); Os06g0265000, Asparagine synthetase [glutamine-hydrolyzing] 2 (Q43011)
- Pisum sativum (Garden pea) (Lathyrus oleraceus): AS1, Asparagine synthetase, nodule [glutamine-hydrolyzing] (P19251); AS2, Asparagine synthetase, root [glutamine-hydrolyzing] (P19252)
- Pongo abelii (Sumatran orangutan) (Pongo pygmaeus abelii): ASNS, Asparagine synthetase [glutamine-hydrolyzing] (Q5R6W9; physiological direction left-to-right; by similarity)
- Rattus norvegicus (Rat): Asns, Asparagine synthetase [glutamine-hydrolyzing] (P49088; physiological direction left-to-right; by similarity)
- Saccharomyces cerevisiae (strain ATCC 204508 / S288c) (Baker's yeast): ASN1, Asparagine synthetase [glutamine-hydrolyzing] 1 (P49089); ASN2, Asparagine synthetase [glutamine-hydrolyzing] 2 (P49090)
- Sandersonia aurantiaca (Christmas-bells) (Chinese-lantern lily): AND1, Asparagine synthetase [glutamine-hydrolyzing] (O24338)
- Schizosaccharomyces pombe (strain 972 / ATCC 24843) (Fission yeast): asn1, Probable asparagine synthetase [glutamine-hydrolyzing] (P78753)
- Triphysaria versicolor (Yellow owl's clover): AS, Asparagine synthetase [glutamine-hydrolyzing] (O24661)
- Zea mays (Maize): ASN1, Asparagine synthetase [glutamine-hydrolyzing] (P49094)

Literature: PMID:10852734, PMID:11395405, PMID:12706338, PMID:10587437, PMID:9559053, PMID:7907328, PMID:4295091
